Reaction: Paromomycin 3'-phosphate + ADP = ATP + paromomycin
Not balanced or not checked.

The same reaction in each source database:
- SABIO-RK: ATP + Paromomycin = ADP + Paromomycin 3'-phosphate

Names: kanamycin kinase
EC numbers: 2.7.1.95 (kanamycin kinase)
Source identifiers: SABIO-RK 10958
MetaNetX MNXR130181
